Organism: Escherichia coli K-12 MG1655
Source: sRNATarBase 3

Repressed targets (1):
- tisB, membrane-depolarizing toxin TisB: mRNA target, target positions -124..-102; sRNA positions 65..87

Small RNA: istR
Regulator gene: ncRNA
